Possible Homo sapiens genes, matched automatically to the figure's text: KMO, KYNU, HAAO, QPRT

Caption: Schematic representation of the tryptophan (TRP) metabolic pathway. Most TRP is used as the precursor of kynurenine (KYN) pathway, in which TRP is firstly oxidized by TRP 2,3-dioxygenase (TDO) or indoleamine 2,3-dioxygenase (IDO) to the kynurenine (KYN). There are at least three pathways for KYN metabolism. (1) KYN aminotransferase (KAT) pathway: KYN is catabolized by KAT to form KYN acid (KYNA), which antagonizes N-methyl-D-aspartate receptors (NMDAR) and α7 nicotinic receptors (α7nAChR); (2) kynurenine 3-monoxygenase (KMO) pathway: KYN is converted into 3-HK by KMO. 3-HK is converted into 3-HAA by KAT; (3) KYNase pathway: KYN is metabolized by KYNase to form anthranilic acid (AA), which is converted into 3-hydroxyanthranilic acid (3-HAA) by AA3MO. 3-HAA is oxidized by 3-hydroxyanthranilic acid oxidase (HAAO) to quinolinic acid (QUIN), which generates NAD+ through quinolinate phosphoribosyltransferase (QPRT). Additionally, TRP is metabolized to 5-hydroxytryptophan (5-HTP) through TRP hydroxylase (TPH) and tetrahydrobiopterin (BH4). Serotonin is synthesized from 5-HTP via aromatic acid decarboxylase (AADC) and the vitamin B6. Serotonin is converted into 5-Hydroxyindoleacetic acid (5-HIAA) or 5-hydroxytryptophol (5-HTOL) by monoamine oxidase (MAO) or into N-acetylserotinin by N-acetyl-transferase (NAT). Melatonin is generated via the hydroxyl-indole O methyltransferase (HOMT).
Paper: Targeting New Candidate Genes by Small Molecules Approaching Neurodegenerative Diseases. Hueng-Chuen Fan, et al. Int J Mol Sci. 2016 Jan;17(1):26. PMC4730273, F3
Pathway figure: The tryptophan (TRP) metabolic pathway
